# PRSS3P2
Organism: Homo sapiens
Identifier: Q8NHM4
Protein name: Putative trypsin-6

Regulation collected from pathway and interaction resources:
- Binding partners, no direction known: JUN [KEGG]

Intercellular roles and location: ecm, secreted